Enzyme: 3alpha(S)-strictosidine beta-glucosidase
EC 3.2.1.105
Class: Hydrolases > Glycosylases > Glycosidases, i.e. enzymes that hydrolyse O- and S-glycosyl compounds
Systematic name: strictosidine beta-D-glucohydrolase

[Reaction]
* strictosidine + H2O = D-glucose + strictosidine aglycone

[Reactions in KEGG]
* 3-alpha(S)-Strictosidine + H2O <=> Strictosidine aglycone + D-Glucose (R03820)

[Substrates]
* strictosidine; H2O

[Products]
* D-glucose; strictosidine aglycone

[Pathways]
* Indole alkaloid biosynthesis (map00901)
* Metabolic pathways (map01100)
* Biosynthesis of secondary metabolites (map01110)

[Comment]
* Does not act on a number of closely related glycosides. Strictosidine is a precursor of indole alkaloids.

[Orthologs]
* strictosidine beta-D-glucosidase (SGR1, K12693)

[History]
* EC 3.2.1.105 created 1984

[References]
* Hemscheidt T and Zenk MH. Glucosidases involved in indole alkaloid biosynthesis of Catharanthus cell cultures. FEBS Lett 110:187-91 (1980) PMID:6768587
* Barleben L et al. Expression, purification, crystallization and preliminary X-ray analysis of strictosidine glucosidase, an enzyme initiating biosynthetic pathways to a unique diversity of indole alkaloid skeletons. Biochim Biophys Acta 1747:89-92 (2005) PMID:15680242
